malonyl-CoA:N-methylanthraniloyl-CoA malonyltransferase (cyclizing)
KEGG reaction R07250

Equation:
3 Malonyl-CoA + N-Methylanthraniloyl-CoA <=> 4 CoA + 1,3-Dihydroxy-N-methylacridone + 3 CO2 + H2O

Compounds:
H2O (C00001, H2O)
CoA (C00010, C21H36N7O16P3S)
CO2 (C00011, CO2)
Malonyl-CoA (C00083, C24H38N7O19P3S)
N-Methylanthraniloyl-CoA (C12092, C29H43N8O17P3S)
1,3-Dihydroxy-N-methylacridone (C12093, C14H11NO3)

Substrate-product pairs:
CoA / Malonyl-CoA (RC00004)
CoA / N-Methylanthraniloyl-CoA (RC00004)
N-Methylanthraniloyl-CoA / 1,3-Dihydroxy-N-methylacridone (RC02952)

Pathways:
Biosynthesis of various alkaloids (map00996)
Biosynthesis of secondary metabolites (map01110)

Enzymes:
acridone synthase (EC 2.3.1.159)

Orthologs:
acridone synthase (K12644)

Cross-references:
RHEA: 22227
